PRP18 (SGD:S000003238)
GO-CAM causal activity model. Organism: Saccharomyces cerevisiae S288C.

Annotated activities:
- PRP18 acts in mRNA splicing, via spliceosome [mutant phenotype: PMID 12403466]
- PRP18 acts in generation of catalytic spliceosome for second transesterification step [direct assay: PMID 12212850]
- PRP18 acts in nuclear mRNA surveillance [genetic interaction: PMID 14718167]
Other statements:
- PRP18 (contributes to second spliceosomal transesterification activity) [direct assay: PMID 12212850]
- PRP18 (part of U2-type post-spliceosomal complex) [direct assay: PMID 12212850]
- PRP18 (part of U4/U6 x U5 tri-snRNP complex) [direct assay: PMID 8474454]
- PRP18 (part of U5 snRNP) [direct assay: PMID 8474454]